PIP4K2B: innate immunity interactions
Curated in InnateDB. Organism: Homo sapiens.

ZRANB2 interacts with PIP4K2B (physical association). anti tag coimmunoprecipitation, epithelial cell, embryonic kidney cell line, PMID 26186194